hypothetical protein (PA5249)

Organism: Pseudomonas aeruginosa PAO1
Location: Cytoplasmic Membrane
General function: amino acid transport